MNXR205187: reaction in the MetaNetX namespace

Reaction: N-acetyl-beta-neuraminate (MNXM1106047) + beta-GalCer (MNXM1508560) = Ganglioside GM3 (d18:1/12:0) (MNXM1371873) + H2O (WATER)
Not balanced or not checked.
Compounds:
- N-acetyl-beta-neuraminate (MNXM1106047; chebi:58705), C11H18NO9, charge -1, SMILES CC(=O)N[C@H]1[C@H]([C@H](O)[C@H](O)CO)O[C@](O)(C(=O)[O-])C[C@@H]1O
- beta-GalCer (MNXM1508560; hmdb:HMDB0249129), C48H93NO8, charge 0, SMILES CCCCCCCCCCCCCC=CC(O)C(COC1OC(CO)C(O)C(O)C1O)NC(=O)CCCCCCCCCCCCCCCCCCCCCCC
- Ganglioside GM3 (d18:1/12:0) (MNXM1371873; hmdb:HMDB0004842), C53H96N2O21, charge 0, SMILES CCCCCCCCCCCCC/C=C/[C@@H](O)[C@H](CO[C@@H]1O[C@H](CO)[C@@H](O[C@@H]2O[C@H](CO)[C@H](O)[C@H](O[C@]3(C(=O)O)C[C@H](O)[C@@H](NC(C)=O)C([C@H](O)[C@H](O)CO)O3)[C@H]2O)[C@H](O)C1O)NC(=O)CCCCCCCCCCC
- H2O (WATER; mnx:WATER), H2O, charge 0, SMILES [H]O[H]

The same reaction in each source database:
- VMH HMR_0825: Water + alpha-N-acetylneuraminosyl-(2->3)-beta-D-galactosyl-(1->4)-beta-D-glucosylceramide(1-) => galactosyl glucosyl ceramide + N-acetylneuraminate
- VMH NEU11l: Water + alpha-N-acetylneuraminosyl-(2->3)-beta-D-galactosyl-(1->4)-beta-D-glucosylceramide(1-) => N-acetylneuraminate + galactosyl glucosyl ceramide
- VMH NEU31e: Water + alpha-N-acetylneuraminosyl-(2->3)-beta-D-galactosyl-(1->4)-beta-D-glucosylceramide(1-) => N-acetylneuraminate + galactosyl glucosyl ceramide
